CCT5
Organism: Homo sapiens
Identifier: P48643
Protein name: T-complex protein 1 subunit epsilon

Regulation collected from pathway and interaction resources:
- IKBKE (Inhibitor of nuclear factor kappa-B kinase subunit epsilon) acts on CCT5 [HINT, PhosphoPoint, SPIKE; PMID 14743216, 25852190, 17145710]
- MAP3K1 (Mitogen-activated protein kinase kinase kinase 1) acts on CCT5 [PhosphoPoint, SPIKE; PMID 14743216, 17145710]
- MAP3K3 (Mitogen-activated protein kinase kinase kinase 3) acts on CCT5 [PhosphoPoint, SPIKE; PMID 14743216, 17145710]
- RIPK3 (Receptor-interacting serine/threonine-protein kinase 3) acts on CCT5 [PhosphoPoint, SPIKE; PMID 14743216, 17145710]
- TBK1 (Serine/threonine-protein kinase TBK1) acts on CCT5 [PhosphoPoint, SPIKE; PMID 14743216, 17145710]
- MYC (Myc proto-oncogene protein) activates CCT5 [SPIKE; PMID 17093053]
- E2F4 (Transcription factor E2F4) regulates transcription of CCT5 [ARACNe-GTEx, HTRIdb, PAZAR, ReMap, DoRothEA confidence B; PMID 17531812]
- MYC (Myc proto-oncogene protein) induces transcription of CCT5 [DoRothEA-A, ENCODE-proximal, HOCOMOCO, HTRI, HTRIdb, RegNetwork, TFactS, TRED, DoRothEA confidence A; PMID 12747840]
- Binding partners, no direction known: ACTA1 [HPRD, SPIKE; PMID 11580270, 16189514]; ACTA2 [HPRD, SPIKE; PMID 11580270, 16189514]; ACTB [HINT, HPRD; PMID 11580269, 35271311, 38307855]; CCT2 [HINT, IntAct; PMID 30955883, 31253771, 33836586, 33961781, 35271311, 35449234, 36493755, 37193829, 37852256, 38307855, 30021884]; ELP1 [HPRD, InnateDB, SPIKE; PMID 16169070]; HDAC3 [HINT, HPRD, SPIKE; PMID 12502735, 23752268, 33961781, 16189514]; IMMT [HPRD, SPIKE; PMID 16169070, 16713569]; PDCL [HINT, HPRD; PMID 15889144, 33961781, 35271311]; SPMAP2 [HPRD, Lit-BM-17; PMID 10747865]; TBC1D17 [HPRD, SPIKE; PMID 16169070]; TCP1 [HINT, HPRD; PMID 30955883, 33836586, 33961781, 35271311, 35449234, 37193829, 37852256, 38307855, 9250675]; TP53 [HINT, HPRD, IntAct, Lit-BM-17, SPIKE; PMID 22653443, 16169070, 23443559, 25144556, 16713569]; XRN1 [HPRD, SPIKE; PMID 15231747]; ZNRD2 [HINT, HPRD, HuRI, IntAct, SPIKE; PMID 35271311, 16189514, 32296183]

Intercellular roles and location: intracellular